MNXR206916: reaction in the MetaNetX namespace

Reaction: Sm (D18:1/22:1), Sphingomyelin [side 1] = Sm (D18:1/22:1), Sphingomyelin [side 2]
Mass and charge balanced. Transport between compartments.

The same reaction in each source database:
- VMH SPHMYLN181221_hs_SECt: Sm (D18:1/22:1), Sphingomyelin [cytosol] => Sm (D18:1/22:1), Sphingomyelin [extracellular]
- VMH SPHMYLN181221_hs_t1: Sm (D18:1/22:1), Sphingomyelin [extracellular] => Sm (D18:1/22:1), Sphingomyelin [cytosol]
